Reaction: Phosphatidylglycerol + GalGlc-DAG <=> 1,2-Diacyl-sn-glycerol + GroP-Gal-Glc-DAG
KEGG reaction R12810

[Equation]
Phosphatidylglycerol + GalGlc-DAG <=> 1,2-Diacyl-sn-glycerol + GroP-Gal-Glc-DAG

[Compounds]
- Phosphatidylglycerol (C00344, C8H13O10PR2)
- 1,2-Diacyl-sn-glycerol (C00641, C5H6O5R2)

[Pathways]
- Teichoic acid biosynthesis (map00552)

[Orthologs]
- lipoteichoic acid primase (ltaP, K25599)
